# bethanechol
Type: chemical
Organism: Homo sapiens
Identifier: CHEBI:3084

Targets:
1. bethanechol (chemical) up-regulates the activity of CHRM1 by chemical activation. PMID 9224827
2. bethanechol (chemical) up-regulates the activity of CHRM2 by chemical activation. PMID 9224827
3. bethanechol (chemical) up-regulates the activity of CHRM3 by chemical activation. PMID 9224827
4. bethanechol (chemical) up-regulates the activity of CHRM4 by chemical activation. PMID 9224827